RHEA:31979: trimethylamine monooxygenase

Enzyme classification: EC 1.14.13.148, trimethylamine monooxygenase
Equation: trimethylamine + NADPH + O2 = trimethylamine N-oxide + NADP(+) + H2O
Left side:
- trimethylamine [trimethylammonium]: CHEBI:58389; formula C3H10N, charge 1; SMILES C[NH+](C)C
- NADPH [NADPH(4−)]: CHEBI:57783; formula C21H26N7O17P3, charge -4; SMILES NC(=O)C1=CN([C@@H]2O[C@H](COP(=O)([O-])OP(=O)([O-])OC[C@H]3O[C@@H](n4cnc5c(N)ncnc54)[C@H](OP(=O)([O-])[O-])[C@@H]3O)[C@@H](O)[C@H]2O)C=CC1
- O2 [dioxygen]: CHEBI:15379; formula O2, charge 0; SMILES O=O
Right side:
- trimethylamine N-oxide: CHEBI:15724; formula C3H9NO, charge 0; SMILES C[N+](C)(C)[O-]
- NADP(+) [NADP(3−)]: CHEBI:58349; formula C21H25N7O17P3, charge -3; SMILES NC(=O)c1ccc[n+]([C@@H]2O[C@H](COP(=O)([O-])OP(=O)([O-])OC[C@H]3O[C@@H](n4cnc5c(N)ncnc54)[C@H](OP(=O)([O-])[O-])[C@@H]3O)[C@@H](O)[C@H]2O)c1
- H2O [water]: CHEBI:15377; formula H2O, charge 0; SMILES O
Reaction SMILES (left to right): C[NH+](C)C.NC(=O)C1=CN([C@@H]2O[C@H](COP(=O)([O-])OP(=O)([O-])OC[C@H]3O[C@@H](N4C=NC5=C4N=CN=C5N)[C@H](OP(=O)([O-])[O-])[C@@H]3O)[C@@H](O)[C@H]2O)C=CC1.O=O>>C[N+](C)(C)[O-].NC(=O)C1=CC=C[N+]([C@@H]2O[C@H](COP(=O)([O-])OP(=O)([O-])OC[C@H]3O[C@@H](N4C=NC5=C4N=CN=C5N)[C@H](OP(=O)([O-])[O-])[C@@H]3O)[C@@H](O)[C@H]2O)=C1.[H]O[H]
Status: approved, chemically balanced.
Gene Ontology function: GO:0034899 trimethylamine monooxygenase activity
Cross-references: Reactome R-HSA-139970.3; MetaCyc RXN-12900; KEGG R05623

Enzymes curated in Swiss-Prot (22 proteins, 17 organisms):
- Homo sapiens (Human): FMO3, Flavin-containing monooxygenase 3 (P31513; physiological direction left-to-right; experimental; PMID:9536088, PMID:9776311); FMO1, Flavin-containing monooxygenase 1 (Q01740; physiological direction left-to-right; by similarity)
- Methylocella silvestris (strain DSM 15510 / CIP 108128 / LMG 27833 / NCIMB 13906 / BL2): tmm, Trimethylamine monooxygenase (B8EIZ7; physiological direction left-to-right; experimental; PMID:22006322)
- Myroides profundi: Mptmm, Trimethylamine monooxygenase (A0A0B5RNJ4; experimental; PMID:33771875)
- Pelagibacter sp. (strain HTCC7211): tmm, Trimethylamine monooxygenase (B6BQB2; experimental; PMID:22006322, PMID:34630359)
- Pelagibacter ubique (strain HTCC1002): tmm, Trimethylamine monooxygenase (Q1V023; experimental; PMID:22006322)
- Rattus norvegicus (Rat): Fmo1, Flavin-containing monooxygenase 1 (P36365; physiological direction left-to-right; experimental; PMID:8504165); Fmo3, Flavin-containing monooxygenase 3 (Q9EQ76; physiological direction left-to-right; by similarity)
- Roseovarius nubinhibens (strain ATCC BAA-591 / DSM 15170 / ISM): tmm, Trimethylamine monooxygenase (A3SLM3; experimental; PMID:27997715)
- Roseovarius sp. (strain 217): tmm, Trimethylamine monooxygenase (A3VVZ4; experimental; PMID:22006322)
- Ruegeria pomeroyi (strain ATCC 700808 / DSM 15171 / DSS-3) (Silicibacter pomeroyi): tmm, Trimethylamine monooxygenase (Q5LT63; experimental; PMID:22006322)
- Bos taurus (Bovine): FMO3, Flavin-containing monooxygenase 3 (Q8HYJ9; physiological direction left-to-right; by similarity)
- Canis lupus familiaris (Dog) (Canis familiaris): FMO3, Flavin-containing monooxygenase 3 (Q95LA1; physiological direction left-to-right; by similarity); FMO1, Flavin-containing monooxygenase 1 (Q95LA2; physiological direction left-to-right; by similarity)
- Cavia porcellus (Guinea pig): FMO3, Flavin-containing monooxygenase 3 (P49328; physiological direction left-to-right; by similarity)
- Macaca mulatta (Rhesus macaque): FMO3, Flavin-containing monooxygenase 3 (Q8SPQ7; physiological direction left-to-right; by similarity)
- Mus musculus (Mouse): Fmo1, Flavin-containing monooxygenase 1 (P50285; physiological direction left-to-right; by similarity); Fmo3, Flavin-containing monooxygenase 3 (P97501; physiological direction left-to-right; by similarity)
- Oryctolagus cuniculus (Rabbit): FMO1, Flavin-containing monooxygenase 1 (P17636; physiological direction left-to-right; by similarity); FMO3, Flavin-containing monooxygenase 3 (P32417; physiological direction left-to-right; by similarity)
- Pan troglodytes (Chimpanzee): FMO3, Flavin-containing monooxygenase 3 (Q7YS44; physiological direction left-to-right; by similarity)
- Sus scrofa (Pig): FMO1, Flavin-containing monooxygenase 1 (P16549; physiological direction left-to-right; by similarity)

Literature: PMID:9417913, PMID:22006322, PMID:9536088
